Pathway: CTP biosynthesis via de novo pathway
Organism: Streptococcus sanguinis (strain SK36)

Class: Pyrimidine metabolism

Sub-pathway: UDP from UMP (UMPK route)
Step 1 of 1: Uridylate kinase, gene pyrH (SSA_1620), UniProt A3CPA3, EC 2.7.4.22
  UMP + ATP = UDP + ADP [RHEA:24400]
  Regulation: Allosterically activated by GTP. Inhibited by UTP.
  Location: Cytoplasm
  Evidence for the pathway: by sequence model

Sub-pathway: CTP from UDP
Step 2 of 2: CTP synthase, gene pyrG (SSA_1994), UniProt A3CQB0, EC 6.3.4.2
  UTP + L-glutamine + ATP + H2O = CTP + L-glutamate + ADP + phosphate + 2 H(+) [RHEA:26426]
  L-glutamine + H2O = L-glutamate + NH4(+) [RHEA:15889]
  UTP + NH4(+) + ATP = CTP + ADP + phosphate + 2 H(+) [RHEA:16597]
  Regulation: Allosterically activated by GTP, when glutamine is the substrate; GTP has no effect on the reaction when ammonia is the substrate. The allosteric effector GTP functions by stabilizing the protein conformation that binds the tetrahedral intermediate(s) formed during glutamine hydrolysis. Inhibited by the product CTP, via allosteric rather than competitive inhibition.
  Function: Catalyzes the ATP-dependent amination of UTP to CTP with either L-glutamine or ammonia as the source of nitrogen. Regulates intracellular CTP levels through interactions with the four ribonucleotide triphosphates.
  Evidence for the pathway: by sequence model
